Organism: Homo sapiens

Ligands in cell-cell communication lists:
1. CD81 (CD81 antigen): listed by Cellinker (via LIANA)

Receptor: CLDN12
Protein name: Claudin-12